OR8H2 (Homo sapiens): relations recorded in Comparative Toxicogenomics Database
Gene-to-gene relations here were derived automatically, often by joining two papers through a shared chemical. They need not mean that one gene acts on the other.

OR8H2 is affected by 2-palmitoylglycerol [PMID 37199045]; CGP 52608 [PMID 28238834]; Lactic Acid [PMID 30851411]; benzo[a]pyrene [PMID 27901495]; propanal [PMID 26079696].
OR8H2 is in a complex with RORA.